Category: Ovarian cancer
Organism: Homo sapiens
Source: CPAD, cancer

Members (49):
1. ARF1, AURKA, CAV1, CCL18, CCNY, CDK14, COL11A1, CXCR4, DDX10, EFEMP1, EGF, FGF16, FILIP1L, GAB2, GOLPH3, IL13, ITGB1, ITGBL1, JARID2, MUC20, MUC4, NANOG, NFATC1, NGF, NGFR, NOTCH1, PBXIP1, PDCD4, PER2, POU5F1, PRDX3, PRKAR1A, PTTG1, RAB14, RAB5A, RAPGEF3, ROS1, SDHB, SFRP5, SOX2, SPP1, SQSTM1, TAB3, TP53BP1, TWIST2, VHL, WNT7A, YAP1, YES1